Organism: Staphylococcus epidermidis (strain ATCC 35984 / DSM 28319 / BCRC 17069 / CCUG 31568 / BM 3577 / RP62A)

Member: Formate--tetrahydrofolate ligase, gene fhs (SERP1295), UniProt Q5HNH4, EC 6.3.4.3
  (6S)-5,6,7,8-tetrahydrofolate + formate + ATP = (6R)-10-formyltetrahydrofolate + ADP + phosphate [RHEA:20221]
  Evidence for the pathway: by sequence model
Member: Bifunctional protein FolD, gene folD (SERP0648), UniProt Q5HQA7, EC 1.5.1.5, 3.5.4.9
  (6R)-5,10-methylene-5,6,7,8-tetrahydrofolate + NADP(+) = (6R)-5,10-methenyltetrahydrofolate + NADPH [RHEA:22812]
  (6R)-5,10-methenyltetrahydrofolate + H2O = (6R)-10-formyltetrahydrofolate + H(+) [RHEA:23700]
  Function: Catalyzes the oxidation of 5,10-methylenetetrahydrofolate to 5,10-methenyltetrahydrofolate and then the hydrolysis of 5,10-methenyltetrahydrofolate to 10-formyltetrahydrofolate.
  Evidence for the pathway: by sequence model
Member: Serine hydroxymethyltransferase, gene glyA (SERP1719), UniProt Q5HMB0, EC 2.1.2.1
  (6R)-5,10-methylene-5,6,7,8-tetrahydrofolate + glycine + H2O = (6S)-5,6,7,8-tetrahydrofolate + L-serine [RHEA:15481]
  Cofactors: pyridoxal 5'-phosphate
  Location: Cytoplasm
  Function: Catalyzes the reversible interconversion of serine and glycine with tetrahydrofolate (THF) serving as the one-carbon carrier. This reaction serves as the major source of one-carbon groups required for the biosynthesis of purines, thymidylate, methionine, and other important biomolecules. Also exhibits THF-independent aldolase activity toward beta-hydroxyamino acids, producing glycine and aldehydes, via a retro-aldol mechanism.
  Evidence for the pathway: by sequence model

Pathway: tetrahydrofolate interconversion (one-carbon metabolism) in Staphylococcus epidermidis (strain ATCC 35984 / DSM 28319 / BCRC 17069 / CCUG 31568 / BM 3577 / RP62A).
